Data on one enzyme class from the literature (BRENDA) (part 3 of 3)
Reaction: UDP-N-acetyl-alpha-D-glucosamine = UDP-N-acetyl-alpha-D-mannosamine

Moeller, H.; Boehrsch, V.; Lucka, L.; Hackenberger, C.P.; Hinderlich, S. Efficient metabolic oligosaccharide engineering of glycoproteins by UDP-N-acetylglucosamine 2-epimerase/N-acetylmannosamine kinase (GNE) knock-down (2011), Mol. Biosyst., 7, 2245-2251.
Organisms: Homo sapiens
Function: malfunction (stable knock-down of GNE dramatically increases incorporation of N-acetylmannosamine analogues into glycoproteins of HEK-293 cells); metabolism (GNE is the key enzyme in the sialic acid biosynthetic pathway)
Source tissue: HEK-293 cell

Xu, Y.; Brenning, B.; Clifford, A.; Vollmer, D.; Bearss, J.; Jones, C.; McCarthy, V.; Shi, C.; Wolfe, B.; Aavula, B.; Warner, S.; Bearss, D.J.; McCullar, M.V.; Schuch, R.; Pelzek, A.; Bhaskaran, S.S.; Stebbins, C.E.; Goldberg, A.R.; Fischetti, V.A.; Vankayalapati, H. Discovery of novel putative inhibitors of UDP-GlcNAc 2-epimerase as potent antibacterial agents (2013), ACS Med. Chem. Lett., 4, 1142-1147.
Organisms: Bacillus anthracis, Staphylococcus aureus
Reaction and mechanism: UDP-N-acetyl-alpha-D-glucosamine = UDP-N-acetyl-alpha-D-mannosamine (2-epimerase-catalyzed elimination and readdition of UDP to the glycal intermediate may proceed through a transition state with significant oxocarbenium ion-like character) [Bacillus anthracis, Staphylococcus aureus]
Natural substrates and products: UDP-N-acetyl-alpha-D-glucosamine <=> UDP-N-acetyl-alpha-D-mannosamine (allosteric regulatory mechanism, which involves direct interaction between one substrate molecule in the active site and another in the allosteric site) [Bacillus anthracis, Staphylococcus aureus]
Substrates and products: UDP-N-acetyl-alpha-D-glucosamine <=> UDP-N-acetyl-alpha-D-mannosamine [Bacillus anthracis, Staphylococcus aureus]
Inhibitors (-): (2S)-2-[(4E)-4-[[5-(3,4-dichlorophenyl)furan-2-yl]methylidene]-5-oxo-2-thioxoimidazolidin-1-yl]-3-phenylpropanamide [Bacillus anthracis, Staphylococcus aureus]; (2S)-2-[(4E)-4-[[5-(3,4-dichlorophenyl)furan-2-yl]methylidene]-5-oxo-2-thioxoimidazolidin-1-yl]-3-phenylpropanoic acid (i.e. Epimerox, 2-epimerase inhibition through a target-specific mechanism, in vivo efficacy against Staphylococcus aureus and Bacillus anthracis) [Bacillus anthracis, Staphylococcus aureus]; (2S)-2-[(4E)-4-[[5-(3,4-dichlorophenyl)furan-2-yl]methylidene]-5-oxo-2-thioxoimidazolidin-1-yl]butanoic acid [Bacillus anthracis, Staphylococcus aureus]; (2S)-2-[(4E)-4-[[5-(3,4-dichlorophenyl)thiophen-2-yl]methylidene]-5-oxo-2-thioxoimidazolidin-1-yl]-3-phenylpropanoic acid [Bacillus anthracis, Staphylococcus aureus]; (2S)-2-[(4E)-4-[[5-(3,5-dichlorophenyl)furan-2-yl]methylidene]-5-oxo-2-thioxoimidazolidin-1-yl]-3-phenylpropanoic acid [Bacillus anthracis, Staphylococcus aureus]; (2S)-2-[(4E)-4-[[5-(3-chloro-4-methoxyphenyl)furan-2-yl]methylidene]-5-oxo-2-thioxoimidazolidin-1-yl]-3-phenylpropanoic acid [Bacillus anthracis, Staphylococcus aureus]; (2S)-2-[(4E)-4-[[5-(3-chlorophenyl)furan-2-yl]methylidene]-5-oxo-2-thioxoimidazolidin-1-yl]-3-phenylpropanoic acid [Bacillus anthracis, Staphylococcus aureus]; (2S)-2-[(4E)-4-[[5-(4-bromo-3-chlorophenyl)furan-2-yl]methylidene]-5-oxo-2-thioxoimidazolidin-1-yl]-3-phenylpropanoic acid [Bacillus anthracis, Staphylococcus aureus]; (2S)-2-[(4E)-4-[[5-(4-bromo-3-chlorophenyl)thiophen-2-yl]methylidene]-5-oxo-2-thioxoimidazolidin-1-yl]-3-phenylpropanoic acid [Bacillus anthracis, Staphylococcus aureus]; (2S)-2-[(4E)-4-[[5-(4-bromophenyl)furan-2-yl]methylidene]-5-oxo-2-thioxoimidazolidin-1-yl]-3-phenylpropanoic acid [Bacillus anthracis, Staphylococcus aureus]; (2S)-2-[(4E)-4-[[5-(4-bromophenyl)thiophen-2-yl]methylidene]-5-oxo-2-thioxoimidazolidin-1-yl]-3-phenylpropanoic acid [Bacillus anthracis, Staphylococcus aureus]; (2S)-2-[(4E)-4-[[5-(4-chlorophenyl)furan-2-yl]methylidene]-5-oxo-2-thioxoimidazolidin-1-yl]-3-phenylpropanoic acid [Bacillus anthracis, Staphylococcus aureus]; (2S)-2-[(4E)-4-[[5-(4-chlorophenyl)thiophen-2-yl]methylidene]-5-oxo-2-thioxoimidazolidin-1-yl]-3-phenylpropanoic acid [Bacillus anthracis, Staphylococcus aureus]; (2S)-2-[(4E)-4-[[5-(4-fluorophenyl)thiophen-2-yl]methylidene]-5-oxo-2-thioxoimidazolidin-1-yl]-3-phenylpropanoic acid [Bacillus anthracis, Staphylococcus aureus]; (2S)-2-[(4E)-4-[[5-(4-iodophenyl)furan-2-yl]methylidene]-5-oxo-2-thioxoimidazolidin-1-yl]-3-phenylpropanoic acid [Bacillus anthracis, Staphylococcus aureus]; (2S)-2-[(4E)-4-[[5-(4-methoxyphenyl)thiophen-2-yl]methylidene]-5-oxo-2-thioxoimidazolidin-1-yl]-3-phenylpropanoic acid [Bacillus anthracis, Staphylococcus aureus]; (2S)-2-[(4E)-5-oxo-2-thioxo-4-([5-[4-(trifluoromethoxy)phenyl]furan-2-yl]methylidene)imidazolidin-1-yl]-3-phenylpropanoic acid [Bacillus anthracis, Staphylococcus aureus]; (2S)-2-[(4E)-5-oxo-4-[(5-phenylfuran-2-yl)methylidene]-2-thioxoimidazolidin-1-yl]-3-phenylpropanoic acid [Bacillus anthracis, Staphylococcus aureus]; ethyl (2S)-2-[(4E)-4-[[5-(3,4-dichlorophenyl)furan-2-yl]methylidene]-5-oxo-2-thioxoimidazolidin-1-yl]-3-phenylpropanoate [Staphylococcus aureus]; ethyl (2S)-2-[(4E)-4-[[5-(3,4-dichlorophenyl)furan-2-yl]methylidene]-5-oxo-2-thioxoimidazolidin-1-yl]-3-phenylpropanoates [Bacillus anthracis]; synthesis and evaluation of specific inhibitors, overview [Bacillus anthracis, Staphylococcus aureus]; N-[1-[(4E)-4-[[5-(3,4-dichlorophenyl)furan-2-yl]methylidene]-5-oxo-2-thioxoimidazolidin-1-yl]-2-phenylethyl]-1,1,1-trifluoromethanesulfonamide [Bacillus anthracis, Staphylococcus aureus]; N-[1-[(4E)-4-[[5-(3,4-dichlorophenyl)furan-2-yl]methylidene]-5-oxo-2-thioxoimidazolidin-1-yl]-2-phenylethyl]methanesulfonamide [Bacillus anthracis, Staphylococcus aureus]; N-[1-[(4E)-4-[[5-(3,4-dichlorophenyl)furan-2-yl]methylidene]-5-oxo-2-thioxoimidazolidin-1-yl]propyl]methanesulfonamide [Bacillus anthracis, Staphylococcus aureus]
Inhibitors (-): [1-[(4E)-4-[[5-(3,4-dichlorophenyl)furan-2-yl]methylidene]-5-oxo-2-thioxoimidazolidin-1-yl]-2-phenylethyl]cyanamide [Bacillus anthracis, Staphylococcus aureus]
Function: evolution (the bacterial UDP-GlcNAc-binding site is conserved and probably unique to the nonhydrolyzing bacterial 2-epimerases. Conservation of the allosteric site residues in the nonhydrolyzing bacterial 2-epimerases indicates that the allosteric regulatory mechanism, which involves direct interaction between one substrate molecule in the active site and another in the allosteric site, is used exclusively by this class of bacterial enzymes) [Bacillus anthracis, Staphylococcus aureus]
Application: drug development (the enzyme is a target for development of antibiotic agent for treatment of infections caused by Gram-positive bacteria, such as Staphylococcus aureus and Bacillus anthracis) [Bacillus anthracis, Staphylococcus aureus]

Chen, S.C.; Huang, C.H.; Shin Yang, C.; Liu, J.S.; Kuan, S.M.; Chen, Y. Crystal structures of the archaeal UDP-GlcNAc 2-epimerase from Methanocaldococcus jannaschii reveal a conformational change induced by UDP-GlcNAc (2014), Proteins, 82, 1519-1526.
Organisms: Methanocaldococcus jannaschii, Methanocaldococcus jannaschii DSM 2661
Function: metabolism (the enzyme catalyzes the interconversion of UDP-N-acetyl-alpha-D-glucosamine to UDP-N-acetyl-alpha-D-mannosamine, which is used in the biosynthesis of cell surface polysaccharides in bacteria) [Methanocaldococcus jannaschii]
Crystal structure: sitting-drop vapor-diffusion method, crystal structures in open and closed conformations. A comparison of these crystal structures shows that upon UDP and UDPGlcNAc binding, the enzyme undergoes conformational changes involving a rigid-body movement of the C-terminal domain [Methanocaldococcus jannaschii]
Cloning: expression in Escherichia coli [Methanocaldococcus jannaschii]

Zhang, L.; Muthana, M.M.; Yu, H.; McArthur, J.B.; Qu, J.; Chen, X. Characterizing non-hydrolyzing Neisseria meningitidis serogroup A UDP-N-acetylglucosamine (UDP-GlcNAc) 2-epimerase using UDP-N-acetylmannosamine (UDP-ManNAc) and derivatives (2016), Carbohydr. Res., 419, 18-28 .
Organisms: Neisseria meningitidis serogroup A / serotype 4A, Neisseria meningitidis serogroup A / serotype 4A Z2491, Neisseria meningitidis serogroup A /serotype 4A, Neisseria meningitidis serogroup A /serotype 4A Z2491
Natural substrates and products: UDP-N-acetyl-alpha-D-glucosamine <=> UDP-N-acetyl-alpha-D-mannosamine [Neisseria meningitidis serogroup A / serotype 4A, Neisseria meningitidis serogroup A /serotype 4A, Neisseria meningitidis serogroup A / serotype 4A Z2491, Neisseria meningitidis serogroup A /serotype 4A Z2491]
Substrates and products: dihydropyrimidine-2,4(1H,3H)-dione-alpha-D-ribofuranosyl-5'-diphospho-2-acetamido-2-deoxy-alpha-D-mannopyranoside -> ? [Neisseria meningitidis serogroup A / serotype 4A, Neisseria meningitidis serogroup A / serotype 4A Z2491]; substrate specificity, overview. Recombinant His6-tagged NmSacA-His6 can tolerate several chemoenzymatically synthesized UDP-ManNAc derivatives as substrates in the absence of UDP-GlcNAc although its activity is much lower than with non-modified UDP-ManNAc. Homology modeling and molecular docking. The formation of UDP-GlcNAc or UDP-ManNAc is not observed by incubating NmSacA-His6 with 2-acetamidoglucal and UDP in contrast to the serogroup B enzyme. No enzyme activity with UDP-mannose, UDP-ManF, UDP-ManN3, UDP-ManNH2, uridine 5'-diphospho-2-butyramido-2-deoxy-alpha-D-mannopyranoside, uridine 5'-diphospho-2-azidoacetamido-2-deoxy-alpha-D-mannopyranoside, uridine 5'-diphospho-2-phenylacetamido-2-deoxy-alpha-D-mannopyranoside, dihydropyrimidine-2, 4(1H,3H)-dione-alpha-D-ribofuranosyl-5'-diphospho-2-azidoxyacetamido-2-deoxy-alpha-D-mannopyranoside, and uridine 5'-diphospho-2-azidoacetamido-2-deoxy-alpha-D-glucopyranoside, docking study [Neisseria meningitidis serogroup A / serotype 4A, Neisseria meningitidis serogroup A / serotype 4A Z2491]; the recombinnat enzyme His6-tagged NmSacA tolerates several chemoenzymatically synthesized UDP-ManNAc derivatives as substrates although its activity is much lower than with non-modified UDP-ManNAc, substrate specificity, overview [Neisseria meningitidis serogroup A /serotype 4A, Neisseria meningitidis serogroup A /serotype 4A Z2491]; UDP-N-acetyl-alpha-D-glucosamine <=> UDP-N-acetyl-alpha-D-mannosamine (interconversion) [Neisseria meningitidis serogroup A /serotype 4A, Neisseria meningitidis serogroup A /serotype 4A Z2491]; UDP-N-acetyl-alpha-D-mannosamine <=> UDP-N-acetyl-alpha-D-glucosamine [Neisseria meningitidis serogroup A / serotype 4A, Neisseria meningitidis serogroup A / serotype 4A Z2491]; UDP-N-acetyl-alpha-D-mannosamine <=> UDP-N-acetyl-alpha-D-glucosamine (interconversion) [Neisseria meningitidis serogroup A /serotype 4A, Neisseria meningitidis serogroup A /serotype 4A Z2491]; uridine 5'-diphospho-2-hydroxyacetamido-2-deoxy-alpha-D-mannopyranoside -> ? [Neisseria meningitidis serogroup A / serotype 4A, Neisseria meningitidis serogroup A / serotype 4A Z2491]; uridine 5'-diphospho-2-propionamido-2-deoxy-alpha-D-mannopyranoside -> ? [Neisseria meningitidis serogroup A / serotype 4A]; uridine 5'-diphospho-N-trifluoroaceto-2-deoxy-alpha-D-mannopyranoside -> ? [Neisseria meningitidis serogroup A / serotype 4A]
Metals and ions: the 2-epimerase activity of NmSacA-His6 is not dependent on the addition of an external divalent metal ion, Li+ and EDTA have no effect on enzyme activity [Neisseria meningitidis serogroup A / serotype 4A]; the 2-epimerase activity of NmSacA-His6 is not dependent on the addition of an external divalent metal ion. No effect by 10 mM of EDTA and Li+, poor effect by 1 mM DTT [Neisseria meningitidis serogroup A /serotype 4A]
Activators (+): no activation by EDTA, and 1 mM DTT [Neisseria meningitidis serogroup A / serotype 4A]; UDP-GlcNAc (allosteric activator, absolutely required for their UDP-ManNAc 2-epimerization catalytic activity, activates recombinant His6-tagged enzyme NmSacA) [Neisseria meningitidis serogroup A / serotype 4A]; UDP-N-acetyl-alpha-D-glucosamine (activates the recombinant enzyme, UDP-GlcNAc is able to activate the epimerization process in a dose-dependent manner) [Neisseria meningitidis serogroup A /serotype 4A]
Inhibitors (-): 2-acetamidoglucal [Neisseria meningitidis serogroup A / serotype 4A]; 2-acetamidoglucal (recombinant enzyme) [Neisseria meningitidis serogroup A /serotype 4A]; Ca2+ [Neisseria meningitidis serogroup A / serotype 4A]; Ca2+ (slight inhibition at 10 mM) [Neisseria meningitidis serogroup A /serotype 4A]; Co2+ (strong inhibition at 10 mM) [Neisseria meningitidis serogroup A /serotype 4A]; Cu2+ [Neisseria meningitidis serogroup A / serotype 4A]; Cu2+ (slight inhibition at 10 mM) [Neisseria meningitidis serogroup A /serotype 4A]; Mg2+ [Neisseria meningitidis serogroup A / serotype 4A]; Mg2+ (slight inhibition at 10 mM) [Neisseria meningitidis serogroup A /serotype 4A]; Mn2+ (complete inhibition at 10 mM, the epimerase and the activity cannot be rescued by subsequent addition of EDTA) [Neisseria meningitidis serogroup A /serotype 4A]; Mn2+ (leads to enzyme precipitation at 10 mM) [Neisseria meningitidis serogroup A / serotype 4A]; both 2-acetamidoglucal and UDP show competitive inhibitory effects for the UDP-ManNAc 2-epimerization of NmSacA-His6. No inhibition by EDTA, and 1 mM DTT [Neisseria meningitidis serogroup A / serotype 4A]; Ni2+ [Neisseria meningitidis serogroup A / serotype 4A]; Ni2+ (slight inhibition at 10 mM) [Neisseria meningitidis serogroup A /serotype 4A]; UDP [Neisseria meningitidis serogroup A / serotype 4A]; UDP (recombinant enzyme) [Neisseria meningitidis serogroup A /serotype 4A]; Zn2+ (complete inhibition at 10 mM, the epimerase and the activity cannot be rescued by subsequent addition of EDTA) [Neisseria meningitidis serogroup A /serotype 4A]; Zn2+ (leads to enzyme precipitation at 10 mM) [Neisseria meningitidis serogroup A / serotype 4A]
Ki: 0.8 mM for UDP (pH 8.5, 37°C, recombinant enzyme) [Neisseria meningitidis serogroup A / serotype 4A]; 14 mM for 2-acetamidoglucal (pH 8.5, 37°C, recombinant enzyme) [Neisseria meningitidis serogroup A / serotype 4A]
KM: 3.6 mM for UDP-N-acetyl-alpha-D-glucosamine (pH 8.5, 37°C, recombinant enzyme) [Neisseria meningitidis serogroup A / serotype 4A]; 5.2 mM for UDP-N-acetyl-alpha-D-mannosamine (pH 8.5, 37°C, recombinant enzyme) [Neisseria meningitidis serogroup A / serotype 4A]
kcat: 31 s-1 for UDP-N-acetyl-alpha-D-glucosamine (pH 8.5, 37°C, recombinant enzyme) [Neisseria meningitidis serogroup A / serotype 4A]; 52 s-1 for UDP-N-acetyl-alpha-D-mannosamine (pH 8.5, 37°C, recombinant enzyme) [Neisseria meningitidis serogroup A / serotype 4A]
kcat/KM: 8.6 mM-1 s-1 for UDP-N-acetyl-alpha-D-mannosamine (pH 8.5, 37°C, recombinant enzyme) [Neisseria meningitidis serogroup A / serotype 4A]; 10 mM-1 s-1 for UDP-N-acetyl-alpha-D-glucosamine (pH 8.5, 37°C, recombinant enzyme) [Neisseria meningitidis serogroup A / serotype 4A]
Function: of the six major disease-causing Neisseria meningitidis serogroups, only serogroups A and X produce capsular polysaccharides (CPSs) that do not have N-acetylneuraminic acid (Neu5Ac, sialic acid is a more general term) residues. Unlike the CPSs of serogroups B and C which are homopolymers of Neu5Ac with alpha2-8- and alpha2-9-linkages respectively, or serogroups W-135 and Y CPSs which are heteropolymers of [-6Gal/Glcalpha1-4Neu5Acalpha2-]n with alternating Neu5Ac and Gal/Glc as disaccharide repeating units, the CPS of serogroup A is a homopolymer of [-6ManNAcalpha1-phosphate-]n. Correspondingly, the genetic organization for serogroup A capsule is different from those for serogroups B, C, W-135, and Y [Neisseria meningitidis serogroup A / serotype 4A]; homology modeling and molecular docking reveal structural determinants of NmSacA substrate specificity. Disulfide bond formation is not required for the epimerase activity of NmSacA-His6 [Neisseria meningitidis serogroup A /serotype 4A]; physiological function (SacA is proposed to be involved in the first step in serogroup A capsular polysaccharides (CPS) biosynthetic pathway and is critical for serogroup A CPS biosynthesis. It catalyzes the interconversion between UDP-GlcNAc and UDP-ManNAc. This epimerization process is independent of nicotinamide adenine dinucleotide oxidized form (NAD+) and is critical for synthesizing bacterial ManNAc-containing CPSs) [Neisseria meningitidis serogroup A / serotype 4A]; physiological function (Neisseria meningitidis serogroup A non-hydrolyzing UDP-GlcNAc 2-epimerase (NmSacA) catalyzes the interconversion between UDP-GlcNAc and uridine 5?-diphosphate-N-acetylmannosamine (UDP-ManNAc). It is a key enzyme involved in the biosynthesis of the capsular polysaccharide [-6ManNAc?1-phosphate-]n of N. meningitidis serogroup A, one of the six serogroups (A, B, C, W-135, X, and Y) that account for most cases of Neisseria meningitidis-caused bacterial septicemia and meningitis) [Neisseria meningitidis serogroup A /serotype 4A]
Subunits: x * 43000, recombinant His6-tagged enzyme, SDS-PAGE [Neisseria meningitidis serogroup A /serotype 4A]; x * 43000, recombinant His6-tagged NmSacA, SDS-PAGE [Neisseria meningitidis serogroup A / serotype 4A]
pH optimum: 8-9 [Neisseria meningitidis serogroup A / serotype 4A]; 8-9 (recombinant enzyme) [Neisseria meningitidis serogroup A /serotype 4A]
pH range: 6-11 (activity range, recombinant enzyme) [Neisseria meningitidis serogroup A /serotype 4A]; 6-11 (activity range with high activity) [Neisseria meningitidis serogroup A / serotype 4A]
Temperature optimum: 37 °C (assay at) [Neisseria meningitidis serogroup A / serotype 4A]
Cloning: gene sacA, encoded in the serogroup A cps operon, sequence comparisons, recombinant overexpression of C-terminally His6-tagged recombinant NmSacA in Escherichia coli strain BL21(DE3) [Neisseria meningitidis serogroup A / serotype 4A]; gene sacA, recombinant expression of C-terminally His6-tagged enzyme NmSacA in Escherichia coli strain BL21(DE3) [Neisseria meningitidis serogroup A /serotype 4A]
Purification: recombinant C-terminally His6-tagged enzyme NmSacA from Escherichia coli strain BL21(DE3) by nickel affinity chromatography [Neisseria meningitidis serogroup A /serotype 4A]; recombinant C-terminally His6-tagged NmSacA from Escherichia coli strain BL21(DE3) by nickel affinity chromatography [Neisseria meningitidis serogroup A / serotype 4A]

Wang, Y.T.; Missiakas, D.; Schneewind, O. GneZ, a UDP-GlcNAc 2-epimerase, is required for S-layer assembly and vegetative growth of Bacillus anthracis (2014), J. Bacteriol., 196, 2969-2978 .
Organisms: Bacillus anthracis
Natural substrates and products: UDP-N-acetyl-alpha-D-glucosamine <=> UDP-N-acetyl-alpha-D-mannosamine
Function: evolution (Bacillus anthracis gneY and gneZ encode nearly identical UDP-GlcNAc 2-epimerase enzymes that catalyze the reversible conversion of UDPGlcNAc and UDP-ManNAc); physiological function (GneZ, a UDP-GlcNAc 2-epimerase, is required for S-layer assembly and vegetative growth of Bacillus anthracis. Gene gneZ, but not gneY, is required for Bacillus anthracis vegetative growth, rod cell shape, S-layer assembly, and synthesis of pyruvylated secondary cell wall polysaccharide (SCWP). Nevertheless, inducible expression of gneY alleviates all the defects associated with the gneZ mutant. In contrast to vegetative growth, neither germination of Bacillus anthracis spores nor the formation of spores in mother cells require UDP-GlcNAc 2-epimerase activity. UDP-GlcNAc 2-epimerase enzymes have been shown to be required for the attachment of the phage lysin PlyG with the bacterial envelope and for bacterial growth. UDG-GlcNAc 2-epimerase activity, i.e., the expression of either gneY or gneZ, is not required for B. anthracis spore formation)
Cloning: gene gneY, DNA and amino acid sequence determination and analysis, genetic structure, sequence comparisons; gene gneYZ, DNA and amino acid sequence determination and analysis, genetic structure, sequence comparisons

Chen, S.; Huang, C.; Shin Yang, C.; Liu, J.; Kuan, S.; Chen, Y. Crystal structures of the archaeal UDP-GlcNAc 2-epimerase from Methanocaldococcus jannaschii reveal a conformational change induced by UDP-GlcNAc (2014), Proteins, 82, 1519-1526 .
Organisms: Bacillus subtilis, Bacillus subtilis 168, Methanocaldococcus jannaschii
Natural substrates and products: UDP-N-acetyl-alpha-D-glucosamine <=> UDP-N-acetyl-alpha-D-mannosamine [Methanocaldococcus jannaschii, Bacillus subtilis, Bacillus subtilis 168]
Substrates and products: UDP-N-acetyl-alpha-D-glucosamine <=> UDP-N-acetyl-alpha-D-mannosamine (UDP-GlcNAc binding structure, overview) [Methanocaldococcus jannaschii, Bacillus subtilis, Bacillus subtilis 168]
Inhibitors (-): UDP (binding structure, overview) [Bacillus subtilis, Methanocaldococcus jannaschii]
Function: malfunction (mutation of this enzyme causes changes in cell morphology and the thermoresistance of the cell wall) [Methanocaldococcus jannaschii, Bacillus subtilis]; a comparison of the crystal structures in open and closed conformations shows that upon UDP and UDPGlcNAc binding, the enzyme undergoes conformational changes involving a rigid-body movement of the C-terminal domain. Comparison of the crystal structures of Methanocaldococcus jannaschii and of Bacillus subtilis. Structural superimposition of closed-form and open-form Mj-epimerase. Homologous enzyme structure comparisons, overview [Methanocaldococcus jannaschii]; comparison of the crystal structures of Methanocaldococcus jannaschii in open and closed conformations and of Bacillus subtilis. Homologous enzyme structure comparisons, overview [Bacillus subtilis]; physiological function (UDP-GlcNAc 2-epimerase catalyzes the interconversion of UDP-GlcNAc to UDP-ManNAc, which is used in the biosynthesis of cell surface polysaccharides in bacteria) [Methanocaldococcus jannaschii, Bacillus subtilis]
Subunits: structural superimposition of closed-form and open-form Mj-epimerase, overview [Methanocaldococcus jannaschii]
Crystal structure: UDP-GlcNAc 2-epimerase in complex with UDPGlcNAc and UDP, X-ray diffraction structure determination and analysis at 1.69 A resolution, molecular replacement using enzyme structure, PDB ID 3BEO, as search model [Bacillus subtilis]; UDP-GlcNAc 2-epimerase in open and closed conformations, and UDP-GlcNAc 2-epimerase in complex with UDPGlcNAc and UDP, sitting drop vapor diffusion method, mixing of 0.001 ml of 5 mg/ml protein in 50 mM Tris-HCl, pH 8.0, 100 mM NaCl, 5% glycerol, and 2 mM tris(2-carboxyethyl)phosphine, with 0.001 ml of reservoir solution containing 40 mM Tris-propane, 60 mM citrate, pH 4.1, and 16% PEG3350, and equilibration against 0.3 ml of reservoir solution at 20°C for 1 week, X-ray diffraction structure determination and analysis at 1.42-2.85 A resolution [Methanocaldococcus jannaschii]
Cloning: gene wecB, sequence comparisons, recombinant expression of C-terminally His6-tagged enzyme in Escherichia coli strain BL21(DE3) [Bacillus subtilis]; gene wecB, sequence comparisons, recombinant expression of His-tagged enzyme in Escherichia coli strain BL21(DE3) [Methanocaldococcus jannaschii]
Purification: recombinant His-tagged enzyme from Escherichia coli strain BL21(DE3) by nickel affinity and anion exchange chromatography, gel filtration, and ultrafiltration [Methanocaldococcus jannaschii]; recombinant His6-tagged enzyme from Escherichia coli strain BL21(DE3) [Bacillus subtilis]

Mann, P.A.; Mueller, A.; Wolff, K.A.; Fischmann, T.; Wang, H.; Reed, P.; Hou, Y.; Li, W.; Mueller, C.E.; Xiao, J.; Murgolo, N.; Sher, X.; Mayhood, T.; Sheth, P.R.; Mirza, A.; Labroli, M.; Xiao, L.; McCoy, M.; Gill, C.J.; Pinho, M.G.; Schneider, T.; Roemer, T. Chemical genetic analysis and functional characterization of staphylococcal wall teichoic acid 2-epimerases reveals unconventional antibiotic drug targets (2016), PLoS Pathog., 12, e1005585 .
Organisms: Staphylococcus aureus, Staphylococcus aureus COL, Staphylococcus epidermidis, Staphylococcus epidermidis CLB26329
Natural substrates and products: UDP-N-acetyl-alpha-D-glucosamine <=> UDP-N-acetyl-alpha-D-mannosamine [Staphylococcus epidermidis, Staphylococcus aureus, Staphylococcus aureus COL, Staphylococcus epidermidis CLB26329]
Substrates and products: UDP-N-acetyl-alpha-D-glucosamine <=> UDP-N-acetyl-alpha-D-mannosamine (interconversion) [Staphylococcus epidermidis, Staphylococcus aureus, Staphylococcus aureus COL, Staphylococcus epidermidis CLB26329]; UDP-N-acetyl-alpha-D-mannosamine <=> UDP-N-acetyl-alpha-D-glucosamine (interconversion) [Staphylococcus epidermidis, Staphylococcus aureus, Staphylococcus aureus COL, Staphylococcus epidermidis CLB26329]
Inhibitors (-): WTA 2-epimerases are dual beta-lactam potentiation and antibiofilm drug targets; WTA 2-epimerases are dual beta-lactam potentiation and antibiofilm drug targets [Staphylococcus aureus]; WTA 2-epimerases are dual beta-lactam potentiation and antibiofilm drug targets [Staphylococcus epidermidis]; tunicamycin (the natural product antibiotic physically binds Cap5P and inhibits 2-epimerase activity, NMR study, reversible inhibition; the natural product antibiotic physically binds MnaA and inhibits 2-epimerase activity, NMR study, reversible inhibition) [Staphylococcus aureus]; tunicamycin (the natural product antibiotic physically binds MnaA and inhibits 2-epimerase activity, NMR study, reversible inhibition) [Staphylococcus epidermidis]
Function: malfunction (deletions of early wall teichoic acid (WTA) biosynthetic enzymes are nonlethal, but cause diverse attenuated virulence phenotypes, deletions of later steps in WTA biosynthesis are not generally tolerated and the enzymes are normally essential for growth, an essential gene paradox. The beta-lactam antibiotic imipenem exhibits restored bactericidal activity against mnaA mutants in vitro and concomitant efficacy against 2-epimerase defective strains in a mouse thigh model of MRSA infection. Complementing DELTAcap5P mnaASa P12L and DELTAcap5P mnaASa Y194* with either cap5P or mnaASa reintroduced on an inducible plasmid restores WTA polymer levels, resistance to each of the beta-lactams tested, and wild-type sensitivity to L638) [Staphylococcus aureus]; malfunction (deletions of early wall teichoic acid (WTA) biosynthetic enzymes are nonlethal, but cause diverse attenuated virulence phenotypes, deletions of later steps in WTA biosynthesis are not generally tolerated and the enzymes are normally essential for growth, an essential gene paradox. The beta-lactam antibiotic imipenem exhibits restored bactericidal activity against mnaA mutants in vitro and concomitant efficacy against 2-epimerase defective strains in a mouse thigh model of MRSE infection) [Staphylococcus epidermidis]; physiological function (2-epimerase MnaA interconverts UDP-GlcNAc and UDP-ManNAc to modulate substrate levels of TarO and TarA wall teichoic acid (WTA) biosynthesis enzymes. Besides MnaA, Staphylococcus aureus maintains a second 2-epimerase involved in serotype 5 capsular polysaccharide (CP5) synthesis, Cap5P. MnaA and Cap5P provide compensatory WTA functional roles in Staphylococcus aureus. MnaA and other enzymes of WTA biosynthesis are required for biofilm formation in MRSA. Overlapping functional activity of MnaA and Cap5P in Staphylococci) [Staphylococcus aureus]; physiological function (2-epimerase MnaA interconverts UDP-GlcNAc and UDP-ManNAc to modulate substrate levels of TarO and TarA wall teichoic acid (WTA) biosynthesis enzymes. MnaA serves as the sole 2-epimerase required for WTA biosynthesis in Staphylococcus epidermidis. MnaA and other enzymes of WTA biosynthesis are required for biofilm formation in MRSE) [Staphylococcus epidermidis]
Localisation: cell wall [Staphylococcus epidermidis, Staphylococcus aureus]
Variants: gene mnaA, genotyping and mutation identification. Mapping of MnaA LOF mutations into the MnaA crystal structure revealing key residues for substrate binding site stability and charge. To determine whether L638R mnaA LOF mutants are not identified in MRSA COL due to a functional redundancy between Cap5P and MnaA, a cap5P deletion mutant is constructed and the L638R studies are repeated. Under these conditions, in addition to identifying the expected tarG L638R mutations as well as tarO and tarA LOF mutations, multiple (n = 11) independent resistor isolates obtained uniquely possess distinct mutations that map to mnaA and are predicted to inactivate gene function as well as directly confer L638R drug resistance based on the absence of additional non-synonymous mutations in their genome following WGS analysis. While MRSA COL DELTAcap5P exhibits no wall teichoic acid (WTA) depletion phenotype and remains resistant to beta-lactams, MRSA COL mnaA, DELTAcap5P double mutants are completely devoid of WTA and are also highly sensitive to beta-lactams. MRSA COL mnaA, cap5P double mutants and MRSE mnaA single mutants reveal morphological phenotypes consistent with WTA depletion, including increased cell size heterogeneity and septation defects. Complementing DELTAcap5P mnaASa P12L and DELTAcap5P mnaASa Y194* with either cap5P or mnaASa reintroduced on an inducible plasmid restores WTA polymer levels, resistance to each of the beta-lactams tested, and wild-type sensitivity to L638 [Staphylococcus aureus]; gene mnaA, genotyping and mutation identification. MRSA COL mnaA, cap5P double mutants and MRSE mnaA single mutants reveal morphological phenotypes consistent with WTA depletion, including increased cell size heterogeneity and septation defects [Staphylococcus epidermidis]; to determine whether L638R mnaA LOF mutants are not identified in MRSA COL due to a functional redundancy between Cap5P and MnaA, a cap5P deletion mutant is constructed and the L638R studies are repeated. Under these conditions, in addition to identifying the expected tarG L638R mutations as well as tarO and tarA LOF mutations, multiple (n = 11) independent resistor isolates obtained uniquely possess distinct mutations that map to mnaA and are predicted to inactivate gene function as well as directly confer L638R drug resistance based on the absence of additional non-synonymous mutations in their genome following WGS analysis. While MRSA COL DELTAcap5P exhibits no wall teichoic acid (WTA) depletion phenotype and remains resistant to beta-lactams, MRSA COL mnaA, DELTAcap5P double mutants are completely devoid of WTA and are also highly sensitive to beta-lactams. MRSA COL mnaA, cap5P double mutants and MRSE mnaA single mutants reveal morphological phenotypes consistent with WTA depletion, including increased cell size heterogeneity and septation defects [Staphylococcus aureus]; P12L (site-diected mutagenesis) [Staphylococcus aureus]; Y194X (site-directed mutagenesis) [Staphylococcus aureus]
Subunits: dimer [Staphylococcus aureus]
pH optimum: 8 (assay at) [Staphylococcus epidermidis, Staphylococcus aureus]
Temperature optimum: 30 °C (assay at) [Staphylococcus epidermidis, Staphylococcus aureus]
Crystal structure: purified enzyme MnaA, hanging drop vapor diffusion method, mixing of 31 mg/ml protein solution with crystallization solution containing 0.1 M Tris-HCl, pH 8.0, 0.1 M Na2SO4, 52% PEG 400, 22°C, method optimization, X-ray diffraction structure determination and analysis at 1.9 A resolution, molecular replacement using structure PDB ID 1F6D as template [Staphylococcus aureus]
Cloning: gene mnaA, genotyping and mutation identification [Staphylococcus epidermidis, Staphylococcus aureus]
Application: drug development (Staphylococcus aureus is a leading cause of hospital and community-acquired infections by Gram-positive bacteria and Staphylococcus epidermidis has emerged as the most common cause of biofilm infections on medical implant devices. Enzyme MnaA serves as a Staphylococcal antibiotic target with cognate inhibitors predicted to possess dual therapeutic benefit: as combination agents to restore beta-lactam efficacy against MRSA and MRSE and as non-bioactive prophylactic agents to prevent Staphylococcal biofilm formation) [Staphylococcus epidermidis, Staphylococcus aureus]

Enzyme: EC 5.1.3.14: UDP-N-acetylglucosamine 2-epimerase (non-hydrolysing).
Moeller 2011, Names used: GNE; UDP-GlcNAc 2-epimerase/ManNAc kinase; UDP-N-acetylglucosamine 2-epimerase/N-acetylmannosamine kinase
Xu 2013, Protein: Q81K32 (gene BA5509) [Bacillus anthracis]; mnaA (Q9REV4) (MSRA strain) [Staphylococcus aureus]
Xu 2013, Names used: UDP-GlcNAc 2-epimerase [Bacillus anthracis, Staphylococcus aureus]
Chen 2014a, Protein: wecB (Q58899) [Methanocaldococcus jannaschii, Methanocaldococcus jannaschii DSM 2661]
Chen 2014a, Names used: UDP-GlcNAc 2-epimerase [Methanocaldococcus jannaschii]
Zhang 2016, Protein: sacA (A0A0U1RGY0) [Neisseria meningitidis serogroup A / serotype 4A, Neisseria meningitidis serogroup A / serotype 4A Z2491, Neisseria meningitidis serogroup A /serotype 4A, Neisseria meningitidis serogroup A /serotype 4A Z2491]
Zhang 2016, Names used: NmSacA [Neisseria meningitidis serogroup A / serotype 4A, Neisseria meningitidis serogroup A /serotype 4A]; non-hydrolyzing Neisseria meningitidis serogroup A UDP-GlcNAc 2-epimerase [Neisseria meningitidis serogroup A /serotype 4A]; non-hydrolyzing Neisseria meningitidis serogroup A UDP-N-acetylglucosamine 2-epimerase [Neisseria meningitidis serogroup A /serotype 4A]; non-hydrolyzing UDP-GlcNAc 2-epimerase [Neisseria meningitidis serogroup A / serotype 4A, Neisseria meningitidis serogroup A /serotype 4A]; non-hydrolyzing UDP-N-acetylglucosamine 2-epimerase [Neisseria meningitidis serogroup A / serotype 4A]; non-hydrolyzing uridine 5'-diphosphate-N-acetylglucosamine 2-epimerase [Neisseria meningitidis serogroup A / serotype 4A]; SacA [Neisseria meningitidis serogroup A /serotype 4A, Neisseria meningitidis serogroup A / serotype 4A]; UDP-GlcNAc 2-epimerase [Neisseria meningitidis serogroup A / serotype 4A]
Wang 2014, Protein: Q81K32, Q81X16
Wang 2014, Names used: bas5048; bas5117; GneY; GneZ; UDP-GlcNAc 2-epimerase
Chen 2014b, Protein: mnaA (P39131) [Bacillus subtilis, Bacillus subtilis 168]; wecB (Q58899) [Methanocaldococcus jannaschii]
Chen 2014b, Names used: Bs-epimerase [Bacillus subtilis]; Mj-epimerase [Methanocaldococcus jannaschii]; UDP-GlcNAc 2-epimerase [Methanocaldococcus jannaschii, Bacillus subtilis]; uridine diphosphate N-acetylglucosamine 2-epimerase [Methanocaldococcus jannaschii, Bacillus subtilis]; wecB [Methanocaldococcus jannaschii]
Mann 2016, Protein: cap5P (P95709), mnaA (Q9REV4) (cap5P (P95709): MRSA; mnaA (Q9REV4): MRSA) [Staphylococcus aureus, Staphylococcus aureus COL]; MRSE [Staphylococcus epidermidis, Staphylococcus epidermidis CLB26329]
Mann 2016, Names used: Cap5P [Staphylococcus aureus]; MnaA [Staphylococcus epidermidis, Staphylococcus aureus]; teichoic acid 2-epimerase [Staphylococcus epidermidis, Staphylococcus aureus]; UDP-GlcNAc:UDP-ManNAc 2-epimerase [Staphylococcus epidermidis, Staphylococcus aureus]; WTA 2-epimerase [Staphylococcus epidermidis, Staphylococcus aureus]